RML2 (SGD:S000000776)
Organism: Saccharomyces cerevisiae S288C
Type: Gene Ontology causal activity model

Annotated activities:
- RML2 acts in mitochondrial translation [PMID 9079633]
- RML2 has structural constituent of ribosome [PMID 9445368]
Other statements:
- RML2 (located in mitochondrion) [PMID 24769239]
- RML2 (part of mitochondrial large ribosomal subunit) [PMID 9445368]